# TCMDC-135051
Type: synthetic organic

Targets:
- Plasmodium falciparum cyclin-dependent-like kinase CLK3 (pEC50 6.4; plasmodium berghei; PMID 31467193)
- Plasmodium falciparum cyclin-dependent-like kinase CLK3 (pEC50 6.9; plasmodium falciparum dd2; PMID 31467193)
- Plasmodium falciparum cyclin-dependent-like kinase CLK3 [CLK3] (pEC50 6.5; plasmodium falciparum 3d7; PMID 31467193)